Pathway: CTP biosynthesis via de novo pathway
Organism: Aliarcobacter butzleri (strain RM4018) (Arcobacter butzleri)

Class: Pyrimidine metabolism

Sub-pathway: UDP from UMP (UMPK route)
Step 1 of 1: Uridylate kinase, gene pyrH (Abu_0647), UniProt A8ESI8, EC 2.7.4.22
  UMP + ATP = UDP + ADP [RHEA:24400]
  Regulation: Allosterically activated by GTP. Inhibited by UTP.
  Location: Cytoplasm
  Function: Catalyzes the reversible phosphorylation of UMP to UDP.
  Evidence for the pathway: by sequence model
